Target: HEG1
Organism: Homo sapiens
Identifier: Q9ULI3
Protein name: Protein HEG homolog 1

Regulation collected from pathway and interaction resources:
1. AR (Androgen receptor) regulates transcription of HEG1 [HTRIdb; PMID 20610535]
2. FOXP3 (Forkhead box protein P3) regulates transcription of HEG1 [HTRIdb; PMID 20554955]
3. Binding partners, no direction known: KRIT1 [HINT, IntAct, KEGG, Lit-BM-17; PMID 23007647, 23814056, 33961781]

Intercellular roles and location: cell surface, ecm, extracellular, intracellular, plasma membrane, plasma membrane transmembrane, secreted, transmembrane, transmembrane predicted